# LY379268
Type: synthetic organic

Targets:
1. mGlu2 receptor [GRM2] (agonist, full agonist; pKi 7.9; human; PMID 10090786)
2. mGlu3 receptor [GRM3] (agonist, full agonist; pKi 4.8; human; PMID 10090786)
3. mGlu6 receptor [GRM6] (agonist, full agonist; pIC50 6.4; human; PMID 10090786)